Metabolic adaptations drive acquired drug resistance in breast cancer cells
Metabolic rewiring drives resistance to targeted cancer therapy. Jason W Locasale. Mol Syst Biol. 2012;8:597-597. PMC3421445, Figure 1

Metabolic adaptations drive acquired drug resistance in breast cancer cells. (Left) In drug-sensitive cells, cell growth and proliferation are dependent on receptor tyrosine kinase (RTK) signaling. RTK signaling induces Ras and PI3K pathway activity that in turn modulates (arrows) multiple aspects of cellular metabolism that are required for cell growth and proliferation. Upon treatment of Lapatinib, RTK signaling is disrupted and activity of its downstream effectors is abrogated. Consequently, Ras and PI3K signaling is inhibited and oncogene-dependent metabolic rewiring is prevented. As a result, cancer cell death is observed. (Right) In drug-resistant cells, the Ras and PI3K pathways remain inhibited by Lapatinib treatment. However, disruption of these signaling pathways is insufficient to alter cellular metabolism and stress responses. As a result, cells remain viable and continue to proliferate in the absence of RTK signaling and Ras and PI3K pathway activity.

Automatic matches of the figure's words to Homo sapiens gene names (unchecked): PIK3CB, PIK3R4, PIK3R5, PIK3CD, PIK3CA, HRAS, PIK3R6, KRAS, PIK3R3, NRAS, PIK3CG
